# L-rhamnose-H+ transport protein
KEGG ortholog K02856
Symbol: rhaT

[Functional classification]
- KEGG Orthology (KO) > Brite Hierarchies > Protein families: signaling and cellular processes > Transporters
- Transporters > Other transporters > Electrochemical potential-driven transporters

[Genes in model organisms]
- Escherichia coli K-12 MG1655: rhaT

[Cross-references]
- COG: COG0697
- TC: 2.A.7.6

[References]
- Tate CG et al. Mapping, cloning, expression, and sequencing of the rhaT gene, which encodes a novel L-rhamnose-H+ transport protein in Salmonella typhimurium and Escherichia coli. J Biol Chem 267:6923-32 (1992) PMID:1551902
- Muiry JA et al. Proton-linked L-rhamnose transport, and its comparison with L-fucose transport in Enterobacteriaceae. Biochem J 290 ( Pt 3):833-42 (1993) PMID:8384447
